MNXR104990: L-Tyrosine carboxy-lyase

Reaction: CO2 + tyramine = H(+) + L-tyrosine
Mass and charge balanced.
EC numbers: 4.1.1.25 (tyrosine decarboxylase); 4.1.1.28 (aromatic-L-amino-acid decarboxylase)

The same reaction in each source database:
- BiGG TYRCBOX (L-Tyrosine carboxy-lyase): CO2 CO2 + Tyramine = H+ + L-Tyrosine
- KEGG R00736 (L-tyrosine carboxy-lyase (tyramine-forming)): L-Tyrosine <=> Tyramine + CO2
- MetaCyc TYROSINE-DECARBOXYLASE-RXN: L-tyrosine + H+ => tyramine + CO2
- Rhea 14345: L-tyrosine + H(+) = tyramine + CO2
- SABIO-RK 1099: L-Tyrosine = CO2 + Tyramine
- ModelSEED rxn00529 (L-tyrosine carboxy-lyase (tyramine-forming); L-(-)-tyrosine apodecarboxylase; L-Tyrosine carboxy-lyase; L-tyrosine carboxy-lyase; L-tyrosine decarboxylase; R00736; R_L_tyrosine_carboxy_lyase_tyramine_forming_; tyrosine decarboxylase): H+ + L-Tyrosine = CO2 + Tyramine
- ModelSEED rxn31401 (R_L_tyrosine_carboxy_lyase__tyramine_forming_; L-(-)-tyrosine apodecarboxylase; L-Tyrosine carboxy-lyase; L-tyrosine carboxy-lyase; L-tyrosine carboxy-lyase (tyramine-forming); L-tyrosine decarboxylase; R_L_tyrosine_carboxy_lyase_tyramine_forming_; R_R00736_p; tyrosine decarboxylase): H+ + L-Tyrosine = CO2 + Tyramine
- VMH TYRCBOX: h + L-tyrosine => Carbon dioxide + Tyramine
